MNXR121781: RXN-5105.c

Reaction: (2E)-geranyl diphosphate (MNXM100) = diphosphate (MNXM11) + (+)-alpha-thujene (MNXM1371219)
Mass and charge balanced.
Compounds:
- (2E)-geranyl diphosphate (MNXM100; chebi:58057), C10H17O7P2, charge -3, SMILES CC(C)=CCC/C(C)=C/COP(=O)([O-])OP(=O)([O-])[O-]
- diphosphate (MNXM11; chebi:33019), HO7P2, charge -3, SMILES [H]OP(=O)([O-])OP(=O)([O-])[O-]
- (+)-alpha-thujene (MNXM1371219; chebi:50032), C10H16, charge 0, SMILES CC1=CC[C@@]2(C(C)C)C[C@@H]12
EC numbers: 4.2.3; 4.2.3.-

The same reaction in each source database:
- MetaCyc RXN-5105: geranyl diphosphate => (+)-alpha-thujene + diphosphate
- Rhea 68644: (2E)-geranyl diphosphate = alpha-thujene + diphosphate
- ModelSEED rxn24047 (RXN-5105.c): Geranyldiphosphate = PPi + H+ + (+)-(1S)-alpha-thujene
